Organism: Homo sapiens
EC: 3.5.4.38
Specific function: Probable DNA cytidine deaminase involved in foreign DNA clearance. May provide cellular innate resistance to a specific panel of genetic invaders including endogenous retroelements and a subset of viruses.

Associated metabolites:
Cytidine; Water; Uridine; Ammonia

Gene Ontology:
Biological process: metabolic process; negative regulation of transposition
Molecular function: hydrolase activity, acting on carbon-nitrogen (but not peptide) bonds, in cyclic amidines; zinc ion binding; metal ion binding

Protein: Probable DNA dC->dU-editing enzyme APOBEC-3D (gene APOBEC3D, UniProt Q96AK3, HMDBP11594, locus 22q13.1)